Organism: Rhodococcus sp. (strain MB1 Bresler)

Member: Cocaine esterase, gene cocE, UniProt Q9L9D7, EC 3.1.1.84
  cocaine + H2O = ecgonine methyl ester + benzoate + H(+) [RHEA:27506] PMID:10698749, PMID:12369817, PMID:20436035
  Location: Cytoplasm

Pathway: cocaine degradation (alkaloid degradation) in Rhodococcus sp. (strain MB1 Bresler).
